PTC1, type 2C protein phosphatase PTC1 (Saccharomyces cerevisiae S288c)
============================================================

Lipid-related gene in the LIPID MAPS Proteome Database (LMP007247). Gene ID 851558. UniProt P35182.

Synonyms: CWH47; KCS2; TPD1
EC Number: 3.1.3.16;
Catalytic Activity: [a protein]-serine/threonine phosphate + H(2)O = [a protein]-serine/threonine + phosphate.
Cofactor: Name=Mg(2+); Xref=ChEBI:CHEBI:18420; Name=Mn(2+); Xref=ChEBI:CHEBI:29035; Note=Binds 2 magnesium or manganese ions per subunit. Manganese is about 20 times more efficient than magnesium.;
Function: It has a serine and a weak tyrosine phosphatase activity with ratios of serine to tyrosine phosphatase activity as high as 200:1. It is essential for growth or germination at 37 degrees Celsius. May have a role in the heat shock response. Involved in tRNA splicing and cell separation.
Similarity: Belongs to the PP2C family
Similarity: Belongs to the PP2C family. {ECO:0000305}.
Subunit: Interacts with NBP2 and PBS2
Subunit: Interacts with NBP2 and PBS2. {ECO:0000269 PubMed:14685261}.
GO function: metal ion binding (IEA); protein serine/threonine phosphatase activity (IDA)
GO process: inactivation of MAPK activity involved in osmosensory signaling pathway (IDA); mitochondrion inheritance (IMP); pheromone-dependent signal transduction involved in conjugation with cellular fusion (IMP); protein dephosphorylation (IDA); response to stress (IEA); tRNA splicing, via endonucleolytic cleavage and ligation (IMP)
GO component: cytoplasm (IDA); nucleus (IDA)
Domains: Protein phosphatase 2C; Protein phosphatase 2C (PP2C)-like domain; Protein phosphatase 2C, manganese/magnesium aspartate binding site